A KEGG ortholog group

Reactions catalysed
Protein N(pi)-phospho-L-histidine + D-Fructose <=> Protein histidine + D-Fructose 1-phosphate (R03232)

Pathways
Fructose and mannose metabolism (map00051)
Metabolic pathways (map01100)
Microbial metabolism in diverse environments (map01120)
Phosphotransferase system (PTS) (map02060)

Functional classification
KEGG Orthology (KO) > Brite Hierarchies > Protein families: signaling and cellular processes > Transporters
Enzymes > 2. Transferases > 2.7  Transferring phosphorus-containing groups > 2.7.1  Phosphotransferases with an alcohol group as acceptor > 2.7.1.202  protein-Npi-phosphohistidine---D-fructose phosphotransferase
Transporters > Phosphotransferase system (PTS) > Enzyme II > Fructose-specific II component

Name of this ortholog: fructose PTS system EIIB component
KEGG ortholog K02769
Symbol: fruAb
EC: 2.7.1.202

Cross-references
COG: COG1445
GO: 0022877 0090582
TC: 4.A.2.1

References
Pickl A et al. Fructose degradation in the haloarchaeon Haloferax volcanii involves a bacterial type phosphoenolpyruvate-dependent phosphotransferase system, fructose-1-phosphate kinase, and class II fructose-1,6-bisphosphate aldolase. J Bacteriol 194:3088-97 (2012) doi:10.1128/JB.00200-12
